Causal activity model. Organism: Homo sapiens.

1. amino acid sensor activity, enabled by SAR1A [direct assay: PMID 34290409]
   input: MIOS [PMID 34290409]; GATOR2 complex [PMID 34290409]
   occurs in: lysosomal membrane [PMID 34290409]
   part of: regulation of TORC1 signaling [PMID 34290409]
   small-molecule inhibitor (-): L-leucine
   directly negatively regulates (-) step 2 (MIOS activity)

2. activity of MIOS
   occurs in: lysosomal membrane [PMID 34290409]
   part of: regulation of TORC1 signaling [PMID 34290409]

Gene products: MIOS, SAR1A

Model: Regulation of TORC1 signaling by the leucine sensor SAR1A (Human)